Pathway figure: Acetate switch
Paper: Quorum Sensing “Flips” the Acetate Switch  . Alan J. Wolfe. J Bacteriol. 2008 Sep;190(17):5735-5737. PMC2519541, F1
Text mining of the figure suggests these Homo sapiens genes: PTCRA, WDTC1, PPA1, MFAP1

Caption: Acetate switch. Glycolysis (green) metabolizes glucose to acetyl-CoA in an NAD+-dependent manner. Acetate dissimilation requires the Pta-AckA pathway (blue). The enzyme phosphotransacetylase (PTA) converts acetyl-CoA and inorganic phosphate (Pi) into CoA and the high-energy pathway intermediate acetyl-P. The enzyme acetate kinase (ACKA) converts acetyl-P and ADP to acetate and ATP. The acetate freely diffuses across the cell envelope into the environment. Acetate assimilation (red) requires the high-affinity enzyme ACS. In a two-step process that involves an enzyme-bound intermediate (acetyl-AMP), ACS converts acetate, ATP, and CoA into AMP, pyrophosphate (PPi), and acetyl-CoA. Pyrophosphatases (PPase) degrade the PPi to Pi, ensuring that the reaction functions in the direction of acetyl-CoA. Protein acetyltransferase (PAT) uses acetyl-CoA as its acetyl donor to acetylate ACS (AcACS), which is inactive. When the glycolytic carbon source is depleted, NAD+ is recycled (not shown). The NAD+-dependent CobB (a sirtuin) can now deacetylate ACS, with by-product 2′-O-acetyl-ADP-ribose (2′-OAADPr). The reactivated ACS produces acetyl-CoA, which replenishes the NAD+-dependent TCA cycle (purple). The TCA cycle delivers electrons to the ETC in the form of NADH (purple). The primary result is ATP.
